Reaction: H+ + NADPH + O2 + 3-alpha-Hydroxy-5-epiaristolochene <-> H2O + NADP+ + Capsidiol (SABIO-RK)

Nicotiana tabacum: 5-epiaristolochene 1,3-dihydroxylase (EC 1.14.14.149), CYP71D20 (Q94FM7). Source: Kinetic and Molecular Analysis of 5-Epiaristolochene 1,3-Dihydroxylase, a Cytochrome P450 Enzyme Catalyzing Successive Hydroxylations of Sesquiterpenes (PMID 15522862).
  - O2 + H+ + 3-alpha-Hydroxy-5-epiaristolochene + NADPH => H2O + Capsidiol + NADP+; rate law Michaelis-Menten; recombinant; pH 7.5, 30 °C; concentration(NADPH) 0.0024 M, Km(3-alpha-Hydroxy-5-epiaristolochene) 6.38e-06 ± 4.2e-07 M, concentration(3-alpha-Hydroxy-5-epiaristolochene) 3e-06 to 3e-05 M, kcat 0.2 ± 0.004 s^-1, kcat/Km(3-alpha-Hydroxy-5-epiaristolochene) 3.13e+04 M^-1 s^-1